cytosk. stability
Signalling relations curated in SPIKE. Organism: Homo sapiens.

Upstream: SPTAN1 activates (+) cytosk. stability [J?nicke 1998, PMID 9624143] [Martin 1996, PMID 8910516]
Upstream: VIM activates (+) cytosk. stability [Byun 2001, PMID 11423904] [Morishima 1999, PMID 10469173]
Upstream: f-actin activates (+) cytosk. stability [Franklin-Tong 2008, PMID 18613816]
Upstream: GSN activates (+) cytosk. stability [Kwiatkowski 1999, PMID 10047530]
Upstream: CTNNB1 activates (+) cytosk. stability [Hartsock 2008, PMID 17854762]
Downstream: cytosk. stability inhibits (-) membrane blebbing [Mills 1999, PMID 10459006]
Downstream: cytosk. stability inhibits (-) cellular fragmentation [Orlando 2006, PMID 16259978]